Fatty acid biosynthesis in Listeria monocytogenes serovar 1/2a (strain ATCC BAA-679 / EGD-e)

Class: Lipid metabolism

Member: Acyl carrier protein, gene acpP (lmo1806), UniProt P63439
  Location: Cytoplasm
  Function: Carrier of the growing fatty acid chain in fatty acid biosynthesis.
  Evidence for the pathway: by sequence model
Member: Beta-ketoacyl-[acyl-carrier-protein] synthase III, gene fabH (lmo2202), UniProt Q8Y573, EC 2.3.1.180
  malonyl-[ACP] + acetyl-CoA + H(+) = 3-oxobutanoyl-[ACP] + CO2 + CoA [RHEA:12080]
  Location: Cytoplasm
  Evidence for the pathway: by sequence model
